Curated chemical-gene interactions, Comparative Toxicogenomics Database
Organism: Perinereis nuntia

The compound results in increased expression of mRNA:
- CAT, MT (PMID 22037546)

The compound results in increased expression of protein:
- CAT (PMID 22037546)

Effects on cell and tissue processes:
- the compound results in increased glutathione derivative biosynthetic process, in Tissues (PMID 22037546)
- the compound results in increased positive regulation of catalase activity, in Tissues (PMID 22037546)
- the compound results in increased positive regulation of glutathione peroxidase activity, in Tissues (PMID 22037546)
- the compound results in increased positive regulation of reactive oxygen species biosynthetic process, in Tissues (PMID 22037546)

Compound: copper(II) nitrate (MeSH C516433)
